Reaction: D-ribulose 5-phosphate(2-) (CHEBI:58121) => D-xylulose 5-phosphate(2-) (CHEBI:57737)

Catalytic residues:
- Asp179 (Asp178 in PDB 1h1z chain A, CATH 3.20.20.70): hydrogen bond acceptor, hydrogen bond donor, metal ligand, proton acceptor, proton donor
- Met145 (Met144 in PDB 1h1z chain A, CATH 3.20.20.70): electrostatic stabiliser
- Met72 (Met71 in PDB 1h1z chain A, CATH 3.20.20.70): electrostatic stabiliser
- Asp39 (Asp38 in PDB 1h1z chain A, CATH 3.20.20.70): hydrogen bond acceptor, hydrogen bond donor, metal ligand, proton acceptor, proton donor
- Ser12 (Ser11 in PDB 1h1z chain A, CATH 3.20.20.70): electrostatic stabiliser, hydrogen bond donor, increase acidity
- Met41 (Met40 in PDB 1h1z chain A, CATH 3.20.20.70): electrostatic stabiliser
- His37 (His36 in PDB 1h1z chain A, CATH 3.20.20.70): metal ligand
- His70 (His69 in PDB 1h1z chain A, CATH 3.20.20.70): metal ligand

Mechanism proposal 1 (rating 3 of 3): Asp38 deprotonates the C3 of the substrate molecule, causing a rearrangement of the double bonds and the formation of the enolate form. The enolate then collapses back to the keto form with concomitant deprotonation of Asp178, forming the xylulose product.
Step 1. Asp38 deprotonates the C3 of the substrate molecule, causing a rearrangement of the double bonds and the formation of the enolate form. Upon protonation, Asp38 leaves the Zn(II) ligand sphere leaving room for the negatively charged intermediate to be stabilised as a zinc ligand [PMID:12547196]. Three conserved methionines are essential for maintaining a proton free environment to ensure that the epimerisation (and not isomerisation) occurs [PMID:12547196].
Step 2. The enolate collapses back to the keto form with concomitant deprotonation of Asp178, forming the xylulose product.
Step 3. Once the product has left the active site the two catalytic aspartates are open to bulk solvent and it is expected that the return to the correct protonation states is thus from bulk solvent [PMID:10191144, PMID:12547196]. This step is only necessary if the enzyme is to perform the reaction again in the same direction as described here. The enzyme catalyses the epimerisation in both directions, however.
Chemical components: overall product formed, native state of enzyme regenerated, assisted keto-enol tautomerisation, overall reactant used, intermediate formation, proton transfer
References: (PMID:20923965); (PMID:12547196); (PMID:15333955); (PMID:10191144); (PMID:16489742)

Mechanism proposal 2 (rating 2 of 3): The zinc-independent proposal in which the conserved methionines are responsible for the stabilisation of the reactive intermediates and transition states. The mechanism itself is identical to the primary proposal in which Asp38 deprotonates the C3 of the substrate molecule, causing a rearrangement of the double bonds and the formation of the enolate form. The enolate then collapses back to the keto form with concomitant deprotonation of Asp178, forming the xylulose product.
Step 1. Asp38 deprotonates the C3 of the substrate molecule, causing a rearrangement of the double bonds and the formation of the enolate form. Three conserved methionines are essential for maintaining a proton free environment to ensure that the epimerisation (and not isomerisation) occurs [PMID:12547196].
Step 2. The enolate collapses back to the keto form with concomitant deprotonation of Asp178, forming the xylulose product.
Step 3. Once the product has left the active site the two catalytic aspartates are open to bulk solvent and it is expected that the return to the correct protonation states is thus from bulk solvent [PMID:10191144, PMID:12547196]. This step is only necessary if the enzyme is to perform the reaction again in the same direction as described here. The enzyme catalyses the epimerisation in both directions, however.
Chemical components: overall product formed, proton transfer, assisted keto-enol tautomerisation, overall reactant used, native state of enzyme regenerated
References: (PMID:10191144); (PMID:12547196)

The enzyme is ribulose-phosphate 3-epimerase (cytoplasmic) (EC 5.1.3.1), M-CSA entry 270. Reference protein: Os09g0505700 (Q9SE42) of Oryza sativa subsp. japonica (Rice).
Ribulose-phosphate 3-epimerase (EC:5.1.3.1) (also known as RPE, pentose-5-phosphate 3-epimerase or PPE) is the enzyme that converts D-ribulose 5-phosphate (Ru5P) into D-xylulose 5-phosphate in Calvin's reductive pentose phosphate cycle. RPE has been found in a wide range of bacteria, archaebacteria, fungi and plants. All the proteins have from 209 to 241 amino acid residues and have a TIM barrel structure. This enzyme participates in both the oxidative and reductive pentose phosphate pathways and is thus an amphibolic enzyme [PMID:12547196]. There is some discussion as to whether this enzyme is zinc dependent or not. No zinc dependence has been reported [PMID:12547196]. The zinc independent (in which a water molecule is bound in place of a zinc ion to the two histidine residues that are seen as the zinc binding ligands as well as the two catalytic aspartate residues) mechanism has issues relating to how the intermediate formed is stabilised, and it has been suggested that the three strictly conserved methionines (Met40, Met71 and Met144) act as a transient 'electrostatic cushion' [PMID:10191144]. However, the alternative in which the zinc ion stabilises the oxyanion formed is more attractive [PMID:12547196] with the methionine residues aiding in this process and ensuring a hydrophobic and thus proton free environment. The actual mechanisms (with respect to the bonds formed and cleaved) are identical between the two proposals, the only difference lies in how the intermediate is stabilised [PMID:10191144, PMID:12547196, PMID:15333955].
